Indomethacin
Organism: Homo sapiens

Receptors in cell-cell communication lists:
ABCC1 (ATP-binding cassette sub-family C member 1): listed by MetaLinksDB; metabolite inhibition; score 838; metabolite activation
ABCC6 (ATP-binding cassette sub-family C member 6): listed by MetaLinksDB; metabolite inhibition; score 796; metabolite activation
AR (Androgen receptor): listed by MetaLinksDB; metabolite binding; score 907
PPARD (Peroxisome proliferator-activated receptor delta): listed by MetaLinksDB; metabolite inhibition; score 742
PPARG (Peroxisome proliferator-activated receptor gamma): listed by MetaLinksDB; metabolite binding; score 968; metabolite activation
PTGDR2 (Prostaglandin D2 receptor 2): listed by MetaLinksDB; metabolite binding; score 917; metabolite activation
PTGER1 (Prostaglandin E2 receptor EP1 subtype): listed by MetaLinksDB; metabolite binding; score 799; metabolite inhibition
PTGER2 (Prostaglandin E2 receptor EP2 subtype): listed by MetaLinksDB; metabolite binding; score 960; metabolite inhibition
PTGER3 (Prostaglandin E2 receptor EP3 subtype): listed by MetaLinksDB; metabolite binding; score 979; metabolite inhibition
PTGER4 (Prostaglandin E2 receptor EP4 subtype): listed by MetaLinksDB; metabolite binding; score 806; metabolite inhibition
PTGIR (Prostacyclin receptor): listed by MetaLinksDB; metabolite binding; score 961; metabolite inhibition
SLC22A1 (Solute carrier family 22 member 1): listed by MetaLinksDB; metabolite inhibition; score 722
SLC22A11 (Solute carrier family 22 member 11): listed by MetaLinksDB; metabolite inhibition; score 700
SLC22A2 (Solute carrier family 22 member 2): listed by MetaLinksDB; metabolite inhibition; score 700
SLC22A6 (Solute carrier family 22 member 6): listed by MetaLinksDB; metabolite inhibition; score 774
SLC22A7 (Solute carrier family 22 member 7): listed by MetaLinksDB; metabolite inhibition; score 700
SLC22A9 (Organic anion transporter 7): listed by MetaLinksDB; metabolite inhibition; score 700
TBXA2R (Thromboxane A2 receptor): listed by MetaLinksDB; metabolite binding; score 988; metabolite inhibition